UDP-N-acetyl-alpha-D-glucosamine biosynthesis in Sphingopyxis alaskensis (strain DSM 13593 / LMG 18877 / RB2256) (Sphingomonas alaskensis)

Class: Nucleotide-sugar biosynthesis

Sub-pathway: N-acetyl-alpha-D-glucosamine 1-phosphate from alpha-D-glucosamine 6-phosphate (route II)
Step 2 of 2: Bifunctional protein GlmU, gene glmU (Sala_1370), UniProt Q1GTD8, EC 2.7.7.23, 2.3.1.157
  alpha-D-glucosamine 1-phosphate + acetyl-CoA = N-acetyl-alpha-D-glucosamine 1-phosphate + CoA + H(+) [RHEA:13725]
  N-acetyl-alpha-D-glucosamine 1-phosphate + UTP + H(+) = UDP-N-acetyl-alpha-D-glucosamine + diphosphate [RHEA:13509]
  Cofactors: Mg(2+)
  Location: Cytoplasm
  Evidence for the pathway: by sequence model

Sub-pathway: UDP-N-acetyl-alpha-D-glucosamine from N-acetyl-alpha-D-glucosamine 1-phosphate
Step 1 of 1: Bifunctional protein GlmU, gene glmU (Sala_1370), UniProt Q1GTD8, EC 2.7.7.23, 2.3.1.157
  alpha-D-glucosamine 1-phosphate + acetyl-CoA = N-acetyl-alpha-D-glucosamine 1-phosphate + CoA + H(+) [RHEA:13725]
  N-acetyl-alpha-D-glucosamine 1-phosphate + UTP + H(+) = UDP-N-acetyl-alpha-D-glucosamine + diphosphate [RHEA:13509]
  Cofactors: Mg(2+)
  Location: Cytoplasm
  Function: Catalyzes the last two sequential reactions in the de novo biosynthetic pathway for UDP-N-acetylglucosamine (UDP-GlcNAc). The C-terminal domain catalyzes the transfer of acetyl group from acetyl coenzyme A to glucosamine-1-phosphate (GlcN-1-P) to produce N-acetylglucosamine-1-phosphate (GlcNAc-1-P), which is converted into UDP-GlcNAc by the transfer of uridine 5-monophosphate (from uridine 5-triphosphate), a reaction catalyzed by the N-terminal domain.
  Evidence for the pathway: by sequence model
